C1b-C4a:*-*:C1b+O1a-C1b+O4a; C8y-C8x:O1a-*:C8y+C8y-C8y+C8y
KEGG reaction class RC02030 (atom-type changes at the reaction centre, the different atoms and the matched atoms)

Substrate-product pairs
- Ankorine / Protoemetine

Reactions
- Protoemetine <=> Ankorine (R05897)

Pathways
- Isoquinoline alkaloid biosynthesis (rn00950)
